A KEGG ortholog group

## Reactions catalysed
- P1,P4-Bis(5'-adenosyl)tetraphosphate + H2O <=> 2 ADP (R00125)

## Pathways
- Purine metabolism (map00230)
- Metabolic pathways (map01100)

## Functional classification
- Enzymes > 3. Hydrolases > 3.6  Acting on acid anhydrides > 3.6.1  In phosphorus-containing anhydrides > 3.6.1.41  this ortholog

This ortholog is bis(5'-nucleosyl)-tetraphosphatase (symmetrical).
KEGG ortholog K01525
Symbol: apaH
EC: 3.6.1.41

## Genes in model organisms
- Escherichia coli K-12 MG1655: apaH
- Pseudomonas aeruginosa PAO1: apaH

## Cross-references
- COG: COG0639
- GO: 0008803

## References
- Guranowski A et al. Catabolism of diadenosine 5',5"'-P1,P4-tetraphosphate in procaryotes. Purification and properties of diadenosine 5',5"'-P1,P4-tetraphosphate (symmetrical) pyrophosphohydrolase from Escherichia coli K12. J Biol Chem 258:14784-9 (1983) PMID:6317672
